VTN (Homo sapiens): relations recorded in PhosphoSitePlus

VTN has its phosphorylation controlled by CSNK2A1 [PMID 9733784, 27251275, 31291285]; PRKACA [PMID 2448300, 9030777, 11034322, 11795878]; PRKCA [PMID 2448300, 9030777, 11034322, 11795878].